# WapG WaaQ; hypothetical protein (wapG, PA5007); also called inaA; wapQ; waaQ

Organism: Pseudomonas aeruginosa PAO1
Location: Cytoplasmic
General function: lipopolysaccharide biosynthetic process, lipopolysaccharide core region biosynthetic process
Specific function: phosphotransferase activity, alcohol group as acceptor, transferase activity, transferring phosphorus-containing groups, ATP binding, kinase activity

## Gene Ontology
Component: membrane
Function: phosphotransferase activity, alcohol group as acceptor; transferase activity, transferring phosphorus-containing groups; ATP binding; kinase activity
Process: lipopolysaccharide biosynthetic process; lipopolysaccharide core region biosynthetic process